slc10a7 (ZFIN:ZDB-GENE-040801-5)
Organism: Danio rerio
Type: Gene Ontology causal activity model

Annotated activities:
- slc10a7 acts causally upstream of or within cartilage development [PMID 29878199]
- slc10a7 acts causally upstream of or within bone mineralization [PMID 29878199]